4 reactions in ModelSEED biochemistry, ordered through shared intermediates.

1. rxn47177 | 4'-methylcyclopenin synthetase | 2 ATP + S-Adenosyl-L-methionine + Anthranilate + 4-methoxy-L-phenylalanine => 2 PPi + 2 AMP + S-Adenosyl-homocysteine + 2 H+ + 4'-methoxycyclopeptin | EC 6.3.2.40
2. rxn41940 | 4'-methylcyclopenin dioxygenase | O2 + 2-Oxoglutarate + 4'-methoxycyclopeptin => H2O + CO2 + Succinate + 4'-methoxydehydrocyclopeptin
3. rxn43696 | unnamed reaction | O2 + 2-Oxoglutarate + 4'-methoxydehydrocyclopeptin => CO2 + Succinate + (-)-4'-methoxycyclopenin
4. rxn46589 | unnamed reaction | (-)-4'-methoxycyclopenin <=> H+ + methyl isocyanate + 4'-methoxyviridicatin

These steps belong to the MetaCyc pathway 4'-methoxyviridicatin biosynthesis.
Classes: Alkaloid Biosynthesis; Nitrogen-Containing Secondary Compound Biosynthesis; Secondary Metabolite Biosynthesis